Resistomycin
KEGG compound C12080

Properties:
* Formula: C22H16O6
* Exact mass: 376.0947
* Mol weight: 376.36

Classification:
* Lipids > PK  Polyketides > PK13 Aromatic polyketides > PK1304 Anthracenes and phenanthrenes

Cross-references:
* CAS: 20004-62-0
* PubChem: 14231
* NIKKAJI: J14.238G
